Pathway figure: C–H borylations via the HAT pathway
Paper: Metal-free radical borylations: mechanisms, catalytic strategies, and synthetic applications. Ziyi Quan, et al. Chem Sci. 2025 Dec 23;17(3). PMC12771787, S16
